A biochemical reaction

## Equation
2-(S-Glutathionyl)acetyl chloride + Glutathione <=> 2-(S-Glutathionyl)acetyl glutathione + Hydrochloric acid

## Compounds
Glutathione (C00051, C10H17N3O6S)
Hydrochloric acid (C01327, HCl)
2-(S-Glutathionyl)acetyl glutathione (C14863, C22H34N6O13S2)
2-(S-Glutathionyl)acetyl chloride (C14865, C12H18ClN3O7S)

## Substrate-product pairs
Glutathione / 2-(S-Glutathionyl)acetyl glutathione (RC00004)
2-(S-Glutathionyl)acetyl glutathione / 2-(S-Glutathionyl)acetyl chloride (RC02943)

## Pathways
Metabolism of xenobiotics by cytochrome P450 (map00980)

This reaction is 2-(S-glutathionyl)acetyl-chloride:glutathione 2-(S-glutathionyl)acetyltransferase.
KEGG reaction R07094

## Enzymes
glutathione transferase (EC 2.5.1.18)

## Orthologs
glutathione S-transferase (GST, gst, K00799): human GSTO2, GSTA5, GSTT4, GSTA1, GSTA2, GSTA3, GSTA4, GSTM1, GSTM2, GSTM3, GSTM4, GSTM5, GSTP1, GSTT1, GSTT2, MGST1, MGST2, MGST3, GSTT2B, GSTO1; budding yeast GTT1, URE2; Arabidopsis GSTF7, GSTF6, GSTF5, GSTF4, GSTU18, ERD9, GSTU24, GSTU25, GSTU26, GSTU13, GSTU14, GSTF14, GSTU28, GSTU15, GSTU16, AT1G65820, GSTU12, GSTU11, GSTU10, GSTU23, GSTU22, GSTU21, GSTU20, GSTU19, GSTF3, GSTU7, GSTU6, GSTU5, GSTU4, GSTU3, GSTU2, GSTU1, GSTF9, GSTF10, GSTF8, GSTF11, GSTU8, GSTU27, GSTL2, ATGSTF13, GSTF2, GSTL1, GSTL3, GSTF12, GSTT1, GSTT3, GSTT2, GSTU9; E. coli gstB, gstA, yfcF
prostaglandin-H2 D-isomerase / glutathione transferase (HPGDS, K04097): human HPGDS
glutathione S-transferase kappa 1 (GSTK1, K13299): human GSTK1
glutathione S-transferase P (GSTP, K23790): human GSTP1
